SUV39H2 (suppressor of variegation 3-9 homolog 2 (Drosophila))
Signalling relations curated in SPIKE. Organism: Homo sapiens.

Member of: H3K9 methyltransferases (family)
Downstream: SUV39H2 activates (+) the regulation of H3K9-met by H3K9-unmet by methylation, acting on H3K9-unmet [Shi 2007, PMID 17909537]
Downstream: SUV39H2 inhibits (-) H3 by methylation, acting on H3C7 [Goodarzi 2009, PMID 19442252]
Interacts with: NCK1 [PMID 17474147]; PLCG1 [PMID 17474147]; UBE2V2 (IP) [PMID 16169070]; PIK3R1 [PMID 17474147]; ABL1 [PMID 17474147]; MTTP [PMID 17474147]; CGGBP1 (Y2H) [PMID 16169070]; FYN [PMID 17474147]; SLK [PMID 17474147]; GRB2 [PMID 17474147]; AHSA1 [PMID 17474147]; EWSR1 (IP) [PMID 16189514, 16713569]; CRK [PMID 17474147]